CzrA regulon
Listeria seeligeri serovar 1/2b str. SLCC3954, RegPrecise 3

Biological process: Zinc resistance; Nickel resistance; Copper resistance; Cobalt resistance; Cadmium resistance
Effector: Zinc ion, (Zn2+); Silver ion, (Ag+); Nickel ion, (Ni2+); Copper ion, (Cu2+); Cobalt ion, (Co2+); Cadmium, ion (Cd2+)
Regulator family: ArsR
Regulator locus tag: lse_2393
Regulog: CzrA - Listeriaceae
Regulator type: Transcription factor
Regulation mode: repressor
Size: 4 genes in 1 operons
Method: comparative genomics reconstruction; positions are relative to the first gene's start codon

Regulated operons:
- czrA-lse_2392-czcD-csbA. Site: CATATGAGTATATGAACATGTA at -43 (score 6.5). Genes: czrA (lse_2393): Transcriptional repressor of multiple metal-sensing, ArsR family; lse_2392: Hypothetical protein; czcD (lse_2391): Cation efflux transporter; csbA (lse_2390): Hypothetical protein.
